Estrone sulfate Predicted Metabolism Pathway (SMP0174577)

Organism: Homo sapiens
Category: Metabolic

Description
Metabolites of Estrone sulfate are predicted with biotransformer.

Proteins
Cytochrome P450 3A4 (CYP3A4, P08684)

Compounds and other labels in the diagram
Estrone sulfate; Liver

References
PMID 35536252, PMID 11181494, PMID 3460094, PMID 3267210